MNXR108640: watasenia-luciferin:oxygen 2-oxidoreductase (decarboxylating)

Reaction: CO2 + hn + oxidized Watasenia luciferin = Watasenia luciferin + O2
Not balanced or not checked.
Compounds:
- CO2 (MNXM13; chebi:16526), CO2, charge 0, SMILES O=C=O
- hn (MNXM162292; keggC:C00205)
- oxidized Watasenia luciferin (MNXM3682; chebi:57935), C25H19N3O9S2, charge -2, SMILES O=C(CC1=CC=C(OS(=O)(=O)[O-])C=C1)NC1=NC=C(C2=CC=C(OS(=O)(=O)[O-])C=C2)N=C1CC1=CC=CC=C1
- Watasenia luciferin (MNXM4131; chebi:58229), C26H19N3O9S2, charge -2, SMILES O=C1C(CC2=CC=C(OS(=O)(=O)[O-])C=C2)=NC2=C(CC3=CC=CC=C3)NC(C3=CC=C(OS(=O)(=O)[O-])C=C3)=CN12
- O2 (MNXM735438; chebi:15379), O2, charge 0, SMILES O=O
EC numbers: 1.13.12.8 (Watasenia-luciferin 2-monooxygenase)

The same reaction in each source database:
- KEGG R04078 (watasenia-luciferin:oxygen 2-oxidoreductase (decarboxylating)): Watasenia luciferin + Oxygen <=> Oxidized Watasenia luciferin + hn + CO2
- ModelSEED rxn06579 (Watasenia-luciferin:oxygen 2-oxidoreductase (decarboxylating); R04078; Watasenia-luciferin 2-monooxygenase; Watasenia-type luciferase): O2 + Watasenia luciferin = CO2 + Oxidized Watasenia luciferin + hn
